Pathway figure: Succinylation of S100A10 at K47 not only stabilizes it but also promotes the proliferation and migration of gastric cancer cells by promoting the activation of plasminogen
Paper: Succinylation – encoded metabolic codes: cracking the molecular logic of cellular adaptation. Yipeng Cong, et al. Int J Surg. 2025 Dec;111(12). PMC12695215, F5
Automatic matches of the figure's words to Homo sapiens gene names (unchecked): S100A10, LDHA, FBN1, CPT1A, KAT2A, SIRT5, MMP2

Caption: Succinylation of S100A10 at K47 not only stabilizes it but also promotes the proliferation and migration of gastric cancer cells by promoting the activation of plasminogen. KAT2A and CPT1A may enhance the succinylation of LDHA at K222, enhancing the Warburg effect in tumor cells. In addition, KAT2A and CPT1A controlled the over-succinylation of FBN1 on K672 and K799 in gastric cancer, not only breaking intercellular matrix and collagen structure but also causing tumor cells to invade the basement membrane. Concurrently, FBN1 succinylation modification leads to its accumulation and directly activates the PI3K/Akt pathway as well as promotes tumor growth. SIRT5 inhibits macrophage proinflammatory response through modifying the succinylation, activity, and function of PKM2, thereby affecting colon cancer progression. S100A10, S100 Calcium Binding Protein A10 KAT2A, Lysine Acetyltransferase 2A CPT1A, Carnitine Palmitoyltransferase 1A LDHA, Lactate Dehydrogenase A FBN1, Fibrillin-1 PI3K, Phosphoinositide 3-Kinase Akt, Protein Kinase B SIRT5, Sirtuin 5 PKM2, Pyruvate Kinase M2. This figure was created by Biorender.Com
